A KEGG ortholog group

## Reactions catalysed
* CO2 + Hydrogen <=> Formate (R12754)

## Pathways
* Methane metabolism (map00680)
* Carbon fixation pathways in prokaryotes (map00720)
* Metabolic pathways (map01100)
* Microbial metabolism in diverse environments (map01120)
* Carbon metabolism (map01200)

## Modules
* Reductive acetyl-CoA pathway (Wood-Ljungdahl pathway) (M00377)

## Functional classification
* Enzymes > 1. Oxidoreductases > 1.17  Acting on CH or CH2 groups > 1.17.98  With other, known, physiological acceptors > 1.17.98.4  formate dehydrogenase (hydrogenase)
* Enzymes > 1. Oxidoreductases > 1.17  Acting on CH or CH2 groups > 1.17.98  With other, known, physiological acceptors > 1.17.98.5  hydrogen-dependent carbon dioxide reductase

The ortholog described above: formate dehydrogenase (hydrogenase) / hydrogen-dependent carbon dioxide reductase
KEGG ortholog K22015
Symbol: fdhF
EC: 1.17.98.4, 1.17.98.5

## Genes in model organisms
* Escherichia coli K-12 MG1655: fdhF

## Cross-references
* COG: COG3383
* TC: 3.D.1.9.2

## References
* Chen GT et al. Overproduction of a selenocysteine-containing polypeptide in Escherichia coli: the fdhF gene product. Mol Microbiol 6:781-5 (1992) PMID:1533438
* Khangulov SV et al. Selenium-containing formate dehydrogenase H from Escherichia coli: a molybdopterin enzyme that catalyzes formate oxidation without oxygen transfer. Biochemistry 37:3518-28 (1998) PMID:9521673
* Schuchmann K and Muller V. Direct and reversible hydrogenation of CO2 to formate by a bacterial carbon dioxide reductase. Science 342:1382-5 (2013) PMID:24337298 [EC:1.17.98.5]
* Schwarz FM et al. Hydrogenation of CO(2) at ambient pressure catalyzed by a highly active thermostable biocatalyst. Biotechnol Biofuels 11:237 (2018) PMID:30186365 [EC:1.17.98.5]
